Rspo4 (MGI:MGI:1924467)
Organism: Mus musculus
Type: Gene Ontology causal activity model

Annotated activities:
- Rspo4 acts causally upstream of or within nail development [sequence orthology: PMID 17805348]